MNXR123661: RXN4FS-3.c

Reaction: CDP-N,N-dimethylethanolamine + diphosphate = CTP + H(+) + N,N-dimethylethanolamine phosphate
Mass and charge balanced.
Compounds:
- CDP-N,N-dimethylethanolamine (MNXM10899; chebi:65117), C13H23N4O11P2, charge -1, SMILES C[NH+](C)CCOP(=O)([O-])OP(=O)([O-])OC[C@H]1O[C@@H](N2C=CC(N)=NC2=O)[C@H](O)[C@@H]1O
- diphosphate (MNXM11; chebi:33019), HO7P2, charge -3, SMILES [H]OP(=O)([O-])OP(=O)([O-])[O-]
- CTP (MNXM1103718; chebi:37563), C9H12N3O14P3, charge -4, SMILES NC1=NC(=O)N([C@@H]2O[C@H](COP(=O)([O-])OP(=O)([O-])OP(=O)([O-])[O-])[C@@H](O)[C@H]2O)C=C1
- H(+) (MNXM1; mnx:PROTON), H, charge 1, SMILES [H+]
- N,N-dimethylethanolamine phosphate (MNXM2261; chebi:58641), C4H11NO4P, charge -1, SMILES C[NH+](C)CCOP(=O)([O-])[O-]
EC numbers: 2.7.7; 2.7.7.-

The same reaction in each source database:
- MetaCyc RXN4FS-3: H+ + N-dimethylethanolamine phosphate + CTP => CDP-N-dimethylethanolamine + diphosphate
- ModelSEED rxn26772 (RXN4FS-3.c): CTP + Phosphodimethylethanolamine = PPi + CDP-N-dimethylethanolamine
